TRNA-queuosine biosynthesis in Listeria monocytogenes serotype 4a (strain HCC23)

Class: tRNA modification

Member: S-adenosylmethionine:tRNA ribosyltransferase-isomerase, gene queA (LMHCC_1038), UniProt B8DHL7, EC 2.4.99.17
  7-aminomethyl-7-carbaguanosine(34) in tRNA + S-adenosyl-L-methionine = epoxyqueuosine(34) in tRNA + adenine + L-methionine + 2 H(+) [RHEA:32155]
  Location: Cytoplasm
  Evidence for the pathway: by sequence model
Member: Queuine tRNA-ribosyltransferase, gene tgt (LMHCC_1039), UniProt B8DHL8, EC 2.4.2.29
  7-aminomethyl-7-carbaguanine + guanosine(34) in tRNA = 7-aminomethyl-7-carbaguanosine(34) in tRNA + guanine [RHEA:24104]
  Cofactors: Zn(2+)
  Evidence for the pathway: by sequence model
